ethyl (5-(diethylglycyl)-10,11-dihydro-5H-dibenzo(b,f)azepin-3-yl)carbamate
Chlorocebus aethiops, Comparative Toxicogenomics Database, MeSH C000611514

Interactions in context:
- ethyl (5-(diethylglycyl)-10,11-dihydro-5H-dibenzo(b,f)azepin-3-yl)carbamate binds to and results in increased activity of NR1I2 protein (PMID 28289823)
